Curated chemical-gene interactions, Comparative Toxicogenomics Database
Organism: Coturnix japonica

The compound results in decreased expression of mRNA:
- FST, IGF1, IRS1, IRS2, MSTN, MTOR, MYH7B, MYOD1, PAX3, SOX6 (PMID 34403817)

The compound results in increased expression of mRNA:
- AKT1, SMAD3 (PMID 34403817)

The compound affects the expression of mRNA:
- FOXO1, PDK1 (PMID 34403817)

The compound results in increased activity of protein:
- NOS2 (PMID 34403817)

Effects on cell and tissue processes:
- the compound results in decreased antioxidant activity, in Heart (PMID 34403817)
- the compound results in increased negative regulation of catalase activity, in Heart (PMID 34403817)
- the compound results in increased negative regulation of glutathione peroxidase activity, in Heart (PMID 34403817)
- the compound results in increased negative regulation of superoxide dismutase activity, in Heart (PMID 34403817)
- the compound results in increased positive regulation of lipid catabolic process, in Heart (PMID 34403817)
- the compound results in increased positive regulation of nitric oxide biosynthetic process, in Heart (PMID 34403817)

Compound: Cadmium Chloride (MeSH D019256)
